An enzyme

Reaction:
* a medium-chain (3S)-3-hydroxyacyl-CoA = a medium-chain trans-2-enoyl-CoA + H2O

Reactions in KEGG:
* (3S)-3-Hydroxyacyl-CoA <=> trans-2,3-Dehydroacyl-CoA + H2O (R02685)
* (S)-3-Hydroxydodecanoyl-CoA <=> 2-trans-Dodecenoyl-CoA + H2O (R04170)
* (S)-3-Hydroxyhexadecanoyl-CoA <=> trans-Hexadec-2-enoyl-CoA + H2O (R04738)
* (S)-3-Hydroxytetradecanoyl-CoA <=> trans-Tetradec-2-enoyl-CoA + H2O (R04740)
* (S)-Hydroxydecanoyl-CoA <=> trans-Dec-2-enoyl-CoA + H2O (R04744)
* (S)-3-Hydroxyoctanoyl-CoA <=> trans-Oct-2-enoyl-CoA + H2O (R04746)
* (S)-Hydroxyhexanoyl-CoA <=> trans-Hex-2-enoyl-CoA + H2O (R04749)
* 3-Hydroxy-OPC8-CoA <=> trans-2-Enoyl-OPC8-CoA + H2O (R07889)
* 3-Hydroxy-OPC6-CoA <=> trans-2-Enoyl-OPC6-CoA + H2O (R07893)
* 3-Hydroxy-OPC4-CoA <=> trans-2-Enoyl-OPC4-CoA + H2O (R07897)

Substrates:
* medium-chain (3S)-3-hydroxyacyl-CoA

Products:
* medium-chain trans-2-enoyl-CoA; H2O

Pathways:
* Fatty acid elongation (map00062)
* Fatty acid degradation (map00071)
* Metabolic pathways (map01100)

Name of this enzyme: medium-chain-enoyl-CoA hydratase
EC 4.2.1.74
Class: Lyases > Carbon-oxygen lyases > Hydro-lyases
Systematic name: medium-chain-(3S)-3-hydroxyacyl-CoA hydro-lyase
Also called: long-chain enoyl coenzyme A hydratase (incorrect); long-chain-enoyl-CoA hydratase (incorrect); long-chain-(3S)-3-hydroxyacyl-CoA hydro-lyase (incorrect)

Comment:
* Acts in the reverse direction. The best substrate for the porcine enzyme is oct-2-enoyl-CoA. Unlike EC 4.2.1.17 enoyl-CoA hydratase, it does not act on crotonoyl-CoA.

History:
* EC 4.2.1.74 created 1981, modified 2022

References:
* Fong JC and Schulz H. Purification and properties of pig heart crotonase and the presence of short chain and long chain enoyl coenzyme A hydratases in pig and guinea pig tissues. J Biol Chem 252:542-7 (1977) PMID:833142
* Schulz H. Long chain enoyl coenzyme A hydratase from pig heart. J Biol Chem 249:2704-9 (1974) PMID:4828315
* Arent S et al. The multifunctional protein in peroxisomal beta-oxidation: structure and substrate specificity of the Arabidopsis thaliana protein MFP2. J Biol Chem 285:24066-77 (2010) PMID:20463021
